DCAF10: pathway-derived functional interactions
Reactome functional interaction network. Organism: Homo sapiens.

DCAF10 is acted on by [catalysis] COPS2, COPS3, COPS4, COPS5, COPS6, COPS7A, COPS7B, COPS8, GPS1.
DCAF10 is functionally linked, without direction, to [same complex, shared input] CAND1, CCDC22, COMMD1, NEDD8, UBE2M.
DCAF10 is functionally linked, without direction, to [same complex] CUL4A, CUL4B, DDB1, RBX1.